A biosynthetic gene cluster
Organism: [Polyangium] brachysporum (NCBI taxon 413882)
Biosynthetic class: NRPS, Type I
Locus: NZ_CP011371.1, positions 3068194-3115010
Annotation: completeness unknown, quality questionable, entry retired (Duplicate of BGC0001608).

Genes, in cluster order
- AAW51_RS13550 (WP_047195041.1; 446 aa, + strand): aminotransferase class III-fold pyridoxal phosphate-dependent enzyme. predicted role: biosynthetic, additional; domain order Aminotran_3
- AAW51_RS13555 (WP_053013543.1; 476 aa, + strand): MFS transporter. predicted role: transport
- AAW51_RS13560 (WP_047197778.1; 3191 aa, + strand): non-ribosomal peptide synthetase. predicted role: biosynthetic; domain order Condensation_Starter - AMP-binding - PCP - Condensation_Dual - AMP-binding - PCP - Condensation_LCL - AMP-binding - PCP
- AAW51_RS13565 (WP_047195042.1; 4347 aa, + strand): non-ribosomal peptide synthetase. predicted role: biosynthetic; domain order Condensation_Dual - AMP-binding - PCP - Condensation_LCL - AMP-binding - PCP - Condensation_Dual - AMP-binding - PCP - Condensation_LCL - AMP-binding - PCP
- AAW51_RS13570 (WP_047197779.1; 5958 aa, + strand): non-ribosomal peptide synthetase. predicted role: biosynthetic; domain order Condensation_Dual - AMP-binding - PCP - Condensation_LCL - AMP-binding - PCP - Condensation_LCL - AMP-binding - PCP - Condensation_Dual - AMP-binding - PCP - Condensation_LCL - AMP-binding - PCP - Thioesterase - Thioesterase
- AAW51_RS13575 (WP_047197780.1; 532 aa, + strand): MBL fold metallo-hydrolase
- AAW51_RS13580 (WP_083438277.1; 275 aa, + strand): hypothetical protein. predicted role: biosynthetic, additional
- AAW51_RS13585 (WP_047195043.1; 199 aa, + strand): TIGR00645 family protein

Assembly line
Modules named Unk have no recorded position, so they may be out of order or listed twice.
Module Unk01 on AAW51_RS13565 (NRPS type1): adenylation selecting lysine [Structure-based inference; Sequence-based prediction]
Module Unk02 on AAW51_RS13565 (NRPS type1): adenylation selecting threonine [Structure-based inference; Sequence-based prediction]
Module Unk03 on AAW51_RS13565 (NRPS type1): adenylation selecting leucine [Structure-based inference; Sequence-based prediction]
Module Unk04 on AAW51_RS13565 (NRPS type1): adenylation selecting 2,4-diaminobutyric acid [Structure-based inference; Sequence-based prediction]
Module Unk05 on AAW51_RS13560 (NRPS type1): adenylation selecting serine [Structure-based inference; Sequence-based prediction]
Module Unk06 on AAW51_RS13560 (NRPS type1): adenylation selecting glutamic acid [Structure-based inference; Sequence-based prediction]
Module Unk07 on AAW51_RS13560 (NRPS type1): adenylation selecting 2,4-diaminobutyric acid [Structure-based inference; Sequence-based prediction]
Module Unk08 on AAW51_RS13570 (NRPS type1): adenylation selecting serine [Structure-based inference; Sequence-based prediction]
Module Unk09 on AAW51_RS13570 (NRPS type1): adenylation selecting threonine [Structure-based inference; Sequence-based prediction]
Module Unk10 on AAW51_RS13570 (NRPS type1): adenylation selecting asparagine [Structure-based inference; Sequence-based prediction]
Module Unk11 on AAW51_RS13570 (NRPS type1): adenylation selecting glycine [Structure-based inference; Sequence-based prediction]
Module Unk12 on AAW51_RS13570 (NRPS type1): adenylation selecting dehydrovaline, valine [Structure-based inference; Sequence-based prediction]

References: PMID 29666226

This cluster makes glidopeptin A (MIBiG BGC0002003).

Compounds
- glidopeptin A

See also: BGC0001608